Biosynthesis of hancockinone A in Aspergillus hancockii

Organism: Aspergillus hancockii (NCBI taxon 1873369)
Biosynthetic class: PKS
Locus: MBFL02000005.1, positions 111467-130314. Evidence linking the locus to the compound: Heterologous expression; Enzymatic assays
Annotation: completeness unknown, quality questionable.

Compounds
- hancockinone A: bioactivity: antibacterial

Genes, in cluster order
- BBP40_009495 (KAF7597156.1; 317 aa, - strand): hypothetical protein. predicted role: biosynthetic, additional
- BBP40_009496 (KAF7597157.1; 763 aa, - strand): hypothetical protein
- BBP40_009497 (KAF7597158.1; 418 aa, - strand): hypothetical protein. predicted role: other
- BBP40_009498 (KAF7597159.1; 1800 aa, - strand): hypothetical protein. predicted role: biosynthetic; domain order SAT - PKS_KS(Iterative-KS) - PKS_AT - PT - PP-binding
- BBP40_009499 (KAF7597160.1; 453 aa, + strand): hypothetical protein. predicted role: biosynthetic; domains dmat
- BBP40_009500 (KAF7597161.1; 443 aa, + strand): hypothetical protein. predicted role: biosynthetic, additional; domains p450

References: PMID 34747627, doi:10.1021/acs.orglett.1c03283